Type: synthetic organic

Targets:
CB1 receptor [CNR1] (antagonist; pIC50 8.3; human; PMID 38043690)
CB1 receptor [CNR1] (antagonist, inverse agonist; pIC50 7.3; human; PMID 38043690)

Ligand: TM39875